Disease: Brain small vessel disease
KEGG disease H00877
Category: Cardiovascular disease

Brain small vessel disease (BSVD) cause lacunar infarcts, cerebral microbleeds, or diffuse white matter diseases. Approximately 5% of BSVDs are considered hereditary, with an extremely young age of onset. To date, several genes have been associated with hereditary BSVD. Mutations in the COL4A1 gene, encoding the a1 chain of type IV collagen, cause brain small vessel disease with hemorrhage, that is a condition associated with diffuse leukoencephalopathy and ocular malformations.

Genes:
* (BSVD1) COL4A1 (collagen type IV alpha 1 chain)
* (BSVD2A/2B) COL4A2 (collagen type IV alpha 2 chain)
* (BSVD3) COLGALT1 (collagen beta(1-O)galactosyltransferase 1)
* (BSVD4) NIT1 (nitrilase 1)
* (BSVD5) ARGEF15 (Rho guanine nucleotide exchange factor 15)
* (BSVD6) CTSA (cathepsin A)

Pathways:
* Cytoskeleton in muscle cells (hsa04820)
* ECM-receptor interaction (hsa04512)
* Integrin signaling (hsa04518)
* Focal adhesion (hsa04510)
* AGE-RAGE signaling pathway in diabetic complications (hsa04933)
* PI3K-Akt signaling pathway (hsa04151)
* Relaxin signaling pathway (hsa04926)

Networks:
* Cytoskeleton in muscle cells (nt06539)
* Integrin signaling (nt06548)
* Lysosome (nt06551)

Subgroups:
* Porencephaly

Classification:
* Human diseases in ICD-11 classification > 08 Diseases of the nervous system > Cerebrovascular diseases > 8B22  Certain specified cerebrovascular diseases
* Pathway-based classification of diseases > Cellular processes > nt06548  Integrin signaling
* Pathway-based classification of diseases > Cellular processes > nt06551  Lysosome
* Pathway-based classification of diseases > Cellular processes > nt06539  Cytoskeleton in muscle cells

Cross-references:
* ICD-11: 8B22.CY
* MeSH: D065708
* OMIM: 175780 614483 621414 618360 621313 621331 621394

References:
* Yamamoto Y et al. Review: molecular genetics and pathology of hereditary small vessel diseases of the brain. Neuropathol Appl Neurobiol 37:94-113 (2011) doi:10.1111/j.1365-2990.2010.01147.x
* Lanfranconi S and Markus HS. COL4A1 mutations as a monogenic cause of cerebral small vessel disease: a systematic review. Stroke 41:e513-8 (2010) doi:10.1161/STROKEAHA.110.581918
* Volonghi I et al. Role of COL4A1 in basement-membrane integrity and cerebral small-vessel disease. The COL4A1 stroke syndrome. Curr Med Chem 17:1317-24 (2010) doi:10.2174/092986710790936293
* Sibon I et al. COL4A1 mutation in Axenfeld-Rieger anomaly with leukoencephalopathy and stroke. Ann Neurol 62:177-84 (2007) PMID:17696175 [BSVD1]
* Yoneda Y et al. De novo and inherited mutations in COL4A2, encoding the type IV collagen alpha2 chain cause porencephaly. Am J Hum Genet 90:86-90 (2012) PMID:22209246 [BSVD2A]
* Bakhtiari S et al. Recessive COL4A2 Mutation Leads to Intellectual Disability, Epilepsy, and Spastic Cerebral Palsy. Neurol Genet 7:e583 (2021) PMID:33912663 [BSVD2B]
* Miyatake S et al. Biallelic COLGALT1 variants are associated with cerebral small vessel disease. Ann Neurol 84:843-853 (2018) PMID:30412317 [BSVD3]
* Rutten JW et al. Bi-allelic NIT1 variants cause a brain small vessel disease characterized by movement disorders, massively dilated perivascular spaces, and intracerebral  hemorrhage. Genet Med 26:101105 (2024) PMID:38430071 [BSVD4]
* Ding X et al. Mutations in ARHGEF15 cause autosomal dominant hereditary cerebral small vessel disease and osteoporotic fracture. Acta Neuropathol 145:681-705 (2023) PMID:36929019 [BSVD5]
* Bugiani M et al. Cathepsin A-related arteriopathy with strokes and leukoencephalopathy (CARASAL). Neurology 87:1777-1786 (2016) PMID:27664989 [BSVD6]
